L-isoleucine biosynthesis in Caulobacter sp. (strain K31)

Class: Amino-acid biosynthesis

Sub-pathway: L-isoleucine from 2-oxobutanoate
Step 2 of 4: Ketol-acid reductoisomerase (NADP(+)), gene ilvC (Caul_3381), UniProt B0T4Y1, EC 1.1.1.86
  (2R)-2,3-dihydroxy-3-methylbutanoate + NADP(+) = (2S)-2-acetolactate + NADPH + H(+) [RHEA:22068]
  (2R,3R)-2,3-dihydroxy-3-methylpentanoate + NADP(+) = (S)-2-ethyl-2-hydroxy-3-oxobutanoate + NADPH + H(+) [RHEA:13493]
  Cofactors: Mg(2+)
  Evidence for the pathway: by sequence model
